Def6: innate immunity interactions
Curated in InnateDB. Organism: Mus musculus.

Irf4 interacts with Def6 (physical association). anti bait coimmunoprecipitation, B cell, PMID 22370718